Pathway figure: Metabolic pathway of dietary selenium (Se) in humans
Paper: Is Selenium a Potential Treatment for Cancer Metastasis?. Yu-Chi Chen, et al. Nutrients. 2013 Apr;5(4):1149-1168. PMC3705340, F1
Possible Homo sapiens genes, matched automatically to the figure's text: HSD17B6, SET

Caption: Metabolic pathway of dietary selenium (Se) in humans. Reproduced with permission from [].
